tRNA(Pyl)
KEGG compound C16139

Reactions:
- ATP + L-Lysine + tRNA(Pyl) <=> AMP + Diphosphate + L-Lysyl-tRNA(Pyl) (R07646)
- ATP + L-Pyrrolysine + tRNA(Pyl) <=> AMP + Diphosphate + L-Pyrrolysyl-tRNA(Pyl) (R08578, EC 6.1.1.26)

Comment:
- Generic compound in reaction hierarchy
- Pyl = Pyrrolysine

Cross-references:
- PubChem: 47205449
